alpha-D-galactosyl-(1->3)-[alpha-L-fucosyl-(1->2)]-beta-D-galactosyl-(1->3)-N-acetyl-beta-D-galactosaminyl-(1->4)-[N-acetyl-alpha-neuraminosyl-(2->8)-N-acetyl-alpha-neuraminosyl-(2->3)]-beta-D-galactosyl-(1->4)-beta-D-glucosyl-(11')-ceramide(2-)

SwissLipids class SLM:000782036.
Parent class: Ganglioside
Formula: C64H102N4O48R2
SMILES: [C@@]1(O[C@]([C@@H]([C@H](C1)O)NC(C)=O)([C@@H]([C@@H](CO)O)O)[H])(C([O-])=O)O[C@@H]([C@H]([C@@]2(O[C@](C[C@H](O)[C@H]2NC(=O)C)(C([O-])=O)O[C@H]3[C@H]([C@H](O[C@H]([C@@H]3O)O[C@@H]4[C@H](O[C@H]([C@@H]([C@H]4O)O)OC[C@@H]([C@@H](*)O)NC(=O)*)CO)CO)O[C@H]5[C@@H]([C@H]([C@H]([C@H](O5)CO)O)O[C@@H]6O[C@@H]([C@@H]([C@@H]([C@H]6O[C@@H]7O[C@H]([C@H]([C@H]([C@@H]7O)O)O)C)O[C@H]8O[C@@H]([C@@H]([C@@H]([C@H]8O)O)O)CO)O)CO)NC(C)=O)[H])O)CO
ChEBI: CHEBI:142186
Subclasses: Ganglioside Gal(Fuc)-GD1b(d18:1(4E)); Ganglioside Gal(Fuc)-GD1b(d18:0); Ganglioside Gal(Fuc)-GD1b(t18:0); Ganglioside Gal(Fuc)-GD1b(d20:0); Ganglioside Gal(Fuc)-GD1b(d20:1(4E))